The T4 Holin (T4 Holin) Family (TC 1.E.8)
=========================================

Transporter Classification Database family. Class 1: Channels/Pores; subclass 1.E: Holins.

T-even phage such as T4 use a holin-endolysin system for host cell lysis. Although the endolysin of phage T4 encoded by the e gene (Lysozyme E) was identified in 1961, the holin (product of gene t and called T-holin) was first characterized in 2001 (Ramanculov and Young, 2001a). It is unusually large (218 aas), twice as large as phage %u03BBholin S. The protein is highly hydrophilic with 49 acidic and basic residues distributed along its length and a single putative TMS near its N-terminus. Most of the protein is in the periplasm. The large periplasmic domain is a major determinant in the timing mechanism and is involved in lysis inhibition (LIN) (Ramanculov and Young, 2001b). LIN involves the antiholin rI protein of T4 (Ramanculov and Young, 2001c). Lysis inhibition is an effective strategy to coordinate lysis timing with phage particle maturation and to exclude other phage (Miller et al., 2003). The C-terminal periplasmic domain of T4 holin binds the periplasmic domain of T4 antiholin (RI; 97 aas) which like the holin, spans the membrane once (Tran et al., 2005).

T-holin of T4 phage forms a 1:1 complex with the RI inhibitor which block aggregation and pore formation (Moussa et al. 2012). The latent period of phage T4, normally ∼25 min, can be extended indefinitely if the infected cell is super-infected after 5 min. This phenomenon, designated as lysis inhibition (LIN), was first described in the 1940s and genetically defined by mutations in diverse T4 r genes. RI, the main effector of LIN, was shown to be secreted to the periplasm where, upon activation by super-infection with a T-even virion, it binds to the C-terminal periplasmic domain of the T4 holin T, and blocks its lethal permeabilization of the cytoplasmic membrane. Another r locus, rIII, an 82 amino acid protein, is also required for LIN in both Escherichia coli B and K-12 strains. In T4ΔrIII infections, LIN was briefly established but was unstable (Chen and Young 2016). The overexpression of a cloned rIII gene alone impeded T-mediated lysis temporarily. However, co-expression of rIII and rI resulted in a stable LIN state. Bacterial two-hybrid assays and pull-down assays showed that RIII interacts with the cytoplasmic N-terminus of T, which is a critical domain for holin function. Chen and Young 2016 concluded that RIII is a T4 antiholin which blocks membrane hole-formation by directly interacting with the holin. Accordingly, they proposed an augmented model for T4 LIN that involves the stabilization of a complex of three proteins in two compartments of the cell: RI interacting with the C-terminus of T in the periplasm and RIII interacting with the N-terminus of T in the cytoplasm.

Phage T4 T-holin (lysis protein) is identical to the holin from phage K3 and nearly identical to that from phage ARI. Residues 35-96 are 28% identical to residues 436-495 of a K uptake protein of Lactococcus lactis (gbAAK04721; TC family 2.A.72; Kup), suggesting an evolutionary relationship between a holin and a transporter. Unlike T4 holin T, holins usually have 1, 2 or 3 TMSs and a short C-terminal domain rich in basic residues.